EC 3.5.3.4: allantoicase (BRENDA)
Reaction: Allantoate + H2O = (S)-ureidoglycolate + Urea
Class: Hydrolases > Acting on carbon-nitrogen bonds, other than peptide bonds > In linear amidines
Synonyms: AaALLC, AAH, Allantoate amidinohydrolase, allantoate amidohydrolase, allantoicase, Allantoine amidinohydrolase, ALLC, XAlc
BRENDA pathways: allantoin degradation
KEGG pathways: Microbial metabolism in diverse environments; Purine metabolism
MetaCyc pathways: allantoin degradation to glyoxylate I; allantoin degradation to glyoxylate III; allantoin degradation to ureidoglycolate I (urea producing)

Kaspari, H.; Busse, W. Oxidative degradation of purines by the facultative phototrophic bacterium Rhodopseudomonas capsulata (1986), Arch. Microbiol., 144, 67-70.
Organisms: Rhodobacter capsulatus
Substrates and products: (-)-ureidoglycolate -> glyoxylate + urea; allantoate + H2O <=> (-)-ureidoglycolate + urea

Machida, Y.; Nakanishi, T. Aerobic degradation of purines by Enterobacter cloacae (1982), Agric. Biol. Chem., 46, 2135-2136.
Organisms: Enterobacter cloacae
Substrates and products: (-)-ureidoglycolate -> glyoxylate + urea; allantoate + H2O <=> (-)-ureidoglycolate + urea

Trijbels, F.; Vogels, G.D. Allantoate and ureidoglycolate degradation by Pseudomonas aeruginosa (1967), Biochim. Biophys. Acta, 132, 115-126.
Organisms: Pseudomonas aeruginosa
Substrates and products: (-)-ureidoglycolate -> glyoxylate + urea; allantoate + H2O <=> (-)-ureidoglycolate + urea
Metals and ions: Bivalent cations; Cd2+; Mg2+
Specific activity: 177 µmol/min/mg
pH optimum: 8
pH range: 4.5-9
Thermal stability: 75 °C (in presence of Mn2+ stable up to 75°C, in absence of Mn2+ completely inactivated within 5 min)

Tribjels, F.; Vogels, G.D. Allantoicase and ureidoglycolase in Pseudomonas and Penicillium species (1966), Biochim. Biophys. Acta, 118, 387-395.
Organisms: Penicillium chrysogenum, Penicillium citreo-viride, Pseudomonas aeruginosa, Pseudomonas fluorescens
Substrates and products: (-)-ureidoglycolate -> glyoxylate + urea [Penicillium chrysogenum, Pseudomonas fluorescens, Pseudomonas aeruginosa, Penicillium citreo-viride]; allantoate + H2O <=> (-)-ureidoglycolate + urea [Penicillium chrysogenum, Pseudomonas fluorescens, Pseudomonas aeruginosa, Penicillium citreo-viride]
Inhibitors (-): (-)-ureidoglycolate [Pseudomonas aeruginosa]; Cu2+ [Penicillium chrysogenum, Penicillium citreo-viride, Pseudomonas aeruginosa, Pseudomonas fluorescens]; Hg2+ [Penicillium chrysogenum, Penicillium citreo-viride, Pseudomonas aeruginosa, Pseudomonas fluorescens]
pH optimum: 6 [Pseudomonas fluorescens]; 7.2 [Penicillium chrysogenum, Pseudomonas aeruginosa, Penicillium citreo-viride]

S-Gravenmade, E.J.; van der Drift, C.; Vogels, G.D. Conformation of allantoicase in aqueous solution (1971), Biochim. Biophys. Acta, 251, 393-406.
Organisms: Pseudomonas aeruginosa
Natural substrates and products: allantoate + H2O -> ?
Substrates and products: (-)-ureidoglycolate -> glyoxylate + urea; (-)-ureidoglycolate + urea <=> allantoate + H2O; allantoate + H2O <=> (-)-ureidoglycolate + urea
Metals and ions: Mg2+
Inhibitors (-): glycolic acid; Hydantoic acid; N-Carbamoyl-(R)-asparagine
Molecular weight: 11000 Da (sedimentation diffusion equilibrium, 0.9-S-allantoicase); 154000 Da (sedimentation, 10.8-S-allantoicase)

Rijnierse, V.F.M.; van der Drift, C.; Vogels, G.D. Allantoinase and allantoicase synthesis in Pseudomonas aerguinosa (1977), Can. J. Microbiol., 23, 633-637.
Organisms: Pseudomonas aeruginosa
Substrates and products: (-)-ureidoglycolate -> glyoxylate + urea; allantoate + H2O <=> (-)-ureidoglycolate + urea

Nogucchi, T.; Takada, Y.; Fujiwara, S. Degradation of uric acid to urea and glyoxylate in peroxisomes (1979), J. Biol. Chem., 254, 5272-5275.
Organisms: Mantis sp., prawn, Scomber japonicus
Protein: mackerel [Scomber japonicus]
Substrates and products: (-)-ureidoglycolate -> glyoxylate + urea [Scomber japonicus, prawn, Mantis sp.]; allantoate + H2O <=> (-)-ureidoglycolate + urea [Scomber japonicus, prawn, Mantis sp.]
Localisation: peroxisome (membrane) [Scomber japonicus, prawn, Mantis sp.]
Source tissue: hepatopancreas [Mantis sp.]; liver [Scomber japonicus, prawn]

Zacharski, C.A.; Cooper, T.G. Metabolite compartmentation in Saccharomyces cerevisiae (1978), J. Bacteriol., 135, 490-497.
Organisms: Saccharomyces cerevisiae
Substrates and products: (-)-ureidoglycolate -> glyoxylate + urea; allantoate + H2O <=> (-)-ureidoglycolate + urea

Elzainy, T.A.; El-Awamry, Z.A. Some properties of allantoate amidinohydrolase of Streptomyces viridiviolaceus (1980), Egypt. J. Bot., 23, 137-144.
Organisms: Streptomyces viridiviolaceus
Substrates and products: (-)-ureidoglycolate -> glyoxylate + urea; allantoate + H2O <=> (-)-ureidoglycolate + urea
Inhibitors (-): L-asparagine; phosphate
KM: 10 mM for Allantoate
pH optimum: 7.5
pH range: 5.5-9
Temperature optimum: 40 °C
Temperature range: 10-60 °C
Thermal stability: 50 °C (34% loss of activity after 30 min, 79% loss of activity after 90 min)
Stability: freezing and thawing, stable
Storage: -15°C, 0.02 M Tris-HCl buffer, pH 7.5, 6 months,

Zeinab, A.E.; Elzainy, T.A. Nature of allantoate hydrolysing enzyme of Streptomyces viridiviolacetus (1980), Egypt. J. Bot., 23, 131-136.
Organisms: Streptomyces viridiviolaceus
Substrates and products: (-)-ureidoglycolate -> glyoxylate + urea; allantoate + H2O <=> (-)-ureidoglycolate + urea

Falkinham, J.O.; George, K.L.; Parker, B.C.; Gruft, H. Uric acid utilization by Mycobacterium intracellulare and Mycobacterium scrofulaceum isolates (1983), J. Bacteriol., 155, 36-39.
Organisms: Mycobacterium intracellulare, Mycobacterium scrofulaceum, Mycobacterium scrofulaceum W200
Substrates and products: (-)-ureidoglycolate -> glyoxylate + urea [Mycobacterium intracellulare, Mycobacterium scrofulaceum, Mycobacterium scrofulaceum W200]; allantoate + H2O <=> (-)-ureidoglycolate + urea [Mycobacterium intracellulare, Mycobacterium scrofulaceum, Mycobacterium scrofulaceum W200]

Okamotot, H.; Tipayang, P.; Inada, Y. Fibrin mambrane endowed with biological functions. V. Multienzyme complex of uricase, catalase, allantoinase and allantoicase (1980), Biochim. Biophys. Acta, 611, 35-39.
Organisms: Cyberlindnera jadinii
Substrates and products: (-)-ureidoglycolate -> glyoxylate + urea; allantoate + H2O <=> (-)-ureidoglycolate + urea
Purification: partial

Vigetti, D.; Monetti, C.; Pollegioni, L.; Taramelli, R.; Bernardini, G. Xenopus allantoicase: Molecular cloning, enzymatic activity and developmental expression (2000), Arch. Biochem. Biophys., 379, 90-96.
Organisms: Mus musculus, Xenopus laevis
Protein: Allc (Q9JHX6) [Mus musculus]; allc (Q9W6S5) [Xenopus laevis]
Substrates and products: (-)-ureidoglycolate -> glyoxylate + urea [Xenopus laevis]; allantoate + H2O <=> (-)-ureidoglycolate + urea [Xenopus laevis]; allantoate + H2O -> (S)-ureidoglycolate + urea [Xenopus laevis, Mus musculus]; allantoate + H2O -> ureidoglycolate + urea [Xenopus laevis]
Activators (+): EDTA (1 mM, more than 200% of initial activity) [Xenopus laevis]; EGTA (1 mM, about 200% of initial activity) [Xenopus laevis]; no activation by EDTA or EGTA [Mus musculus]
Inhibitors (-): Ca2+ (1 mM, about 50% of inhibition, reversed by EDTA) [Xenopus laevis]; Mg2+ (1 mM, about 50% of inhibition, reversed by EGTA) [Xenopus laevis]; not inhibitory: Ca2+, Mg2+, EDTA, EGTA [Mus musculus]
KM: 4.5 mM for Allantoate (pH 7.0, 25°C) [Xenopus laevis]; 8.44 mM for Allantoate [Xenopus laevis]; 8.44 mM for Allantoate (from kidney) [Xenopus laevis]; 250 mM for Allantoate (pH 7.0, 25°C) [Mus musculus]
Source tissue: kidney [Xenopus laevis]; liver [Xenopus laevis]; lung [Xenopus laevis]
Subunits: x * 44700, deduced from gene sequence, x * 43700, SDS-PAGE [Xenopus laevis]; x * 47200, deduced from gene sequence, x * 46500, SDS-PAGE [Mus musculus]
Molecular weight: 43700 Da (x * 44700, deduced from gene sequence, x * 43700, SDS-PAGE) [Xenopus laevis]; 44700 Da (x * 44700, deduced from gene sequence, x * 43700, SDS-PAGE) [Xenopus laevis]; 46500 Da (x * 47200, deduced from gene sequence, x * 46500, SDS-PAGE) [Mus musculus]; 47200 Da (x * 47200, deduced from gene sequence, x * 46500, SDS-PAGE) [Mus musculus]
pH optimum: 7 (assay at) [Xenopus laevis, Mus musculus]
Temperature optimum: 40-45 °C [Xenopus laevis]; 50-55 °C [Mus musculus]
Thermal stability: 40 °C (15 min, loss of about 50% of activity) [Xenopus laevis]
Storage: -20°C, 50 mM phosphate buffer, pH 7.0, stable [Xenopus laevis, Mus musculus]; 4°C, above, rapid loss of activity [Xenopus laevis, Mus musculus]
Cloning: expression in Escherichia coli [Xenopus laevis, Mus musculus]
Purification: recombinant enzyme [Xenopus laevis, Mus musculus]
Renaturation: inhibition by divalent cations is reversed by excess of chaletors of these cations [Xenopus laevis]
Names used: allantoicase [Xenopus laevis]; XAlc [Xenopus laevis, Mus musculus]

Piedras, P.; Munoz, A.; Aguilar, M.; Pineda, M. Allantoate amidinohydrolase (allantoicase) from Chlamydomonas reinhardtii: Its Purification and catalytic and molecular characterization (2000), Arch. Biochem. Biophys., 378, 340-348.
Organisms: Chlamydomonas reinhardtii
Reaction and mechanism: allantoate + H2O = (S)-ureidoglycolate + urea (thermodynamic data)
Substrates and products: (-)-ureidoglycolate -> glyoxylate + urea; allantoate + H2O <=> (-)-ureidoglycolate + urea
Metals and ions: Mn2+ (restores activity after treatment with EDTA)
Inhibitors (-): Allantoate (with (-)-ureidoglycolate as substrate); Cu2+; diethyldicarbonate; EDTA; glycolic acid; iodoacetate (slight); N-Acetylimidazole; NH4+; p-hydroxymercuribenzoate; Urea
KM: 0.7 mM for (-)-ureidoglycolate; 2 mM for Allantoate
kcat: 750 s-1 for Allantoate
Specific activity: 185 µmol/min/mg
Subunits: hexamer (6 * 34000, SDS-PAGE after 2-mercaptoethanol treatment)
Molecular weight: 34000 Da (6 * 34000, SDS-PAGE after 2-mercaptoethanol treatment); 200000 Da (gel filtration)
pH optimum: 6.5 (with allantoate); 8 (with (-)-ureidoglycolate)
Temperature optimum: 60 °C
pH stability: 6.5-10

Lee, H.; Fu, Y.H.; Marzluf, G.A. Molecular cloning and characterization of alc the gene encoding allantoicase of Neurospora crassa (1990), Mol. Gen. Genet., 222, 140-144.
Organisms: Neurospora crassa
Substrates and products: (-)-ureidoglycolate -> glyoxylate + urea; allantoate + H2O <=> (-)-ureidoglycolate + urea
Cloning: expressed in Escherichia coli

Lee, H.; Fu, Y.H.; Marzluf, G.A. Nucleotide sequence and DNA recognition elements of alc, the structural gene which encodes allantoicase, a purine catabolic enzyme of Neurospora crassa (1990), Biochemistry, 29, 8779-8787.
Organisms: Neurospora crassa
Substrates and products: (-)-ureidoglycolate -> glyoxylate + urea; allantoate + H2O <=> (-)-ureidoglycolate + urea
Cloning: expressed in Escherichia coli

Piedras, P.; Cardenas, J.; Pineda, M. Solubilization and extraction of allantoinase and allantoicase from the green alga Chlamydomonas reinhardtii (1995), Phytochem. Anal., 6, 239-243.
Organisms: Chlamydomonas reinhardtii
Substrates and products: (-)-ureidoglycolate -> glyoxylate + urea; allantoate + H2O <=> (-)-ureidoglycolate + urea
KM: 5 mM for Allantoate
pH optimum: 7.8
Temperature optimum: 50-60 °C

Takada, Y.; Noguchi, T. The degradation of urate in liver peroxisomes. Association of allantoinase with allantoicase in amphibian liver but not in fish and invertebrate liver (1983), J. Biol. Chem., 258, 4762-4764.
Organisms: Lithobates catesbeianus
Protein: enzyme also has allantoinase activity, EC 3.5.2.5
Substrates and products: (-)-ureidoglycolate -> glyoxylate + urea; allantoate + H2O <=> (-)-ureidoglycolate + urea
Source tissue: liver

Leulliot, N.; Quevillon-Cheruel, S.; Sorel, I.; Graille, M.; Meyer, P.; Liger, D.; Blondeau, K.; Janin, J.; van Tilbeurgh, H. Crystal structure of yeast allantoicase reveals a repeated jelly roll motif (2004), J. Biol. Chem., 279, 23447-23452.
Organisms: Saccharomyces cerevisiae
Substrates and products: allantoate + H2O -> ureidoglycolate + urea
Subunits: dimer (analytical gel filtration); hexamer (dimer of trimers, crystallization data)
Crystal structure: Se-Met-labeled protein crystals grown from a mixture in a 1:1.5 ratio of 8 mg/ml protein solution and a reservoir solution of 7% PEG8000, 12% PEG400, and 100 mM HEPES, pH 7.5
Cloning: expressed in Escherichia coli
Purification: nickel-nitrilotriacetic acid column chromatography and gel filtration on a Superdex 75 column equilibrated in Tris-HCl, pH 7.5, 200 mM NaCl, 10 mM 2-mercaptoethanol
Names used: allantoicase

S-Gravenmade, E.J.; Vogels, G.D. Purification of allantoicase from Pseudomonas aeruginosa (1969), Antonie van Leeuwenhoek, 35, 463-466.
Organisms: Pseudomonas aeruginosa
Substrates and products: (-)-ureidoglycolate -> glyoxylate + urea; allantoate + H2O -> (-)-ureidoglycolate + urea
Specific activity: 6.9 µmol/min/mg (30°C, pH 7.9)
Post-translational modification: enzyme contains glucosamine
Molecular weight: 20000 Da (SDS-PAGE)
Purification: in the presence of Mn2+ ions and chromatography on Ecteola cellulose at 72°C
Names used: Allantoate amidinohydrolase; allantoicase

Wang, Y.; Zhang, S.; Liu, Z.; Li, H.; Wang, L. Amphioxus allantoicase: Molecular cloning, expression and enzymatic activity (2005), Comp. Biochem. Physiol. B, 141B, 237-243.
Organisms: Branchiostoma belcheri tsingtauense
Protein: amphioxus
Substrates and products: allantoic acid + H2O -> ureidoglycolate + urea
Source tissue: gill; hepatic caecum; hindgut; muscle; notochord; ovary; testis
Molecular weight: 43200 Da (calculated from sequence of cDNA)
pH optimum: 8.3
Temperature optimum: 30 °C
Names used: allantoicase

Xu, Q.; Schwarzenbacher, R.; Page, R.; Sims, E.; Abdubek, P.; Ambing, E.; Biorac, T.; Brinen, L.S.; Cambell, J.; Canaves, J.M.; Chiu, H.; Dai, X.; Deacon, A.M.; DiDonato, M.; Elsliger, M.; Floyd, R.; Godzik, A.; Grittini, C.; Grzechnik, S.K.; Hampton, E.; Crystal structure of an allantoicase (YIR029W) from Saccharomyces cerevisiae at 2.4 A resolution (2004), Proteins, 56, 619-624.
Organisms: Saccharomyces cerevisiae
Substrates and products: (-)-ureidoglycolate -> glyoxylate + urea; allantoate + H2O -> (-)-ureidoglycolate + urea
Subunits: monomer (X-ray crystallography using the multi-wavelength anomalous dispersion method)
Molecular weight: 38580 Da
pH optimum: 8.3
Temperature optimum: 30 °C
pI: 5.9
Crystal structure: nanodroplet vapor diffusion method
Cloning: expressed in Escherichia coli strain DL41
Purification: gravity flow metal chelate column chromatography
Names used: Allantoate amidinohydrolase; allantoicase (YIR029W)

Scaraffia, P.Y.; Tan, G.; Isoe, J.; Wysocki, V.H.; Wells, M.A.; Miesfeld, R.L. Discovery of an alternate metabolic pathway for urea synthesis in adult Aedes aegypti mosquitoes (2008), Proc. Natl. Acad. Sci. USA, 105, 518-523.
Organisms: Aedes aegypti, Aedes aegypti NH-Rockefeller
Protein: ALLC (A9XTM8) (ALLC (A9XTM8): female mosquitoes; ALLC (A9XTM8): NH-Rockefeller strain) [Aedes aegypti]; ALLC (A9XTM8) (NH-Rockefeller strain) [Aedes aegypti NH-Rockefeller]
Natural substrates and products: allantoate + H2O -> (S)-ureidoglycolate + urea [Aedes aegypti, Aedes aegypti NH-Rockefeller]; allantoic acid + H2O -> ureidoglycolate + urea [Aedes aegypti, Aedes aegypti NH-Rockefeller]
Substrates and products: allantoate + H2O -> (S)-ureidoglycolate + urea (alternate metabolic pathway for urea synthesis, via an amphibian-like uricolytic pathway) [Aedes aegypti, Aedes aegypti NH-Rockefeller]; allantoic acid + H2O -> ureidoglycolate + urea (alternate metabolic pathway for urea synthesis, via an amphibian-like uricolytic pathway) [Aedes aegypti, Aedes aegypti NH-Rockefeller]
Activators (+): increased expression after blood meal at the end of digestion [Aedes aegypti]
Specific activity: labelled uric acid metabolized to urea and excreted as nitrogenous waste through an uricolytic pathway, effect of intermediate products of the uricolytic pathway on urea synthesis analyzed by feeding mosquitoes with unlabeled intermediates, induced gene expression of allantoicase in response to blood meal feeding argues for a functional role of the uricolytic pathway in urea synthesis, significant increase in uric acid levels in whole-body extracts, reduction in labelled urea excretion [Aedes aegypti]
Source tissue: fat body [Aedes aegypti]; fat body (gene expression in, regulated after blood meal) [Aedes aegypti]; feces (feeding experiments, collection of feces and analysis by mass spectrometry) [Aedes aegypti]; malpighian tubule [Aedes aegypti]; malpighian tubule (gene expression in, regulated after blood meal) [Aedes aegypti]; whole body (kinetics of incorporation of labelled nitrogen) [Aedes aegypti]
Application: pharmacology (possibility to develop metabolism-based strategies for mosquito control) [Aedes aegypti]
Names used: AaALLC [Aedes aegypti]; allantoicase [Aedes aegypti]; ALLC [Aedes aegypti]

Xue, D.M.; Hou, L.S. Shortening of the cell cycle and developmental interruption in a Dictyostelium discoideum cell line due to RNAi-silenced expression of allantoicase (2012), Genet. Mol. Res., 11, 1923-1933.
Organisms: Dictyostelium discoideum, Dictyostelium discoideum KAx3
Protein: allC (Q54VL5) [Dictyostelium discoideum, Dictyostelium discoideum KAx3]
Natural substrates and products: allantoate + H2O <=> (S)-ureidoglycolate + urea [Dictyostelium discoideum, Dictyostelium discoideum KAx3]
Function: malfunction (downregulation of enzyme expression leads to a shortened cell cycle, a reduction in cell size relative to wild type cells and interrupted development) [Dictyostelium discoideum]; physiological function (normal functions of the enzyme include retarding cell division until a specific cell size is reached and coordinating the progression of development) [Dictyostelium discoideum]
Names used: ALLC [Dictyostelium discoideum]

Shin, I.; Han, K.; Rhee, S. Structural insights into the substrate specificity of (S)-ureidoglycolate amidohydrolase and its comparison with allantoate amidohydrolase (2014), J. Mol. Biol., 426, 3028-3040.
Organisms: Escherichia coli
Protein: allC (P77425)
Natural substrates and products: allantoate + H2O -> (S)-ureidoglycolate + urea
Metals and ions: Co2+ (required for maximum activity); Mn2+ (required for maximum activity); Ni2+ (required for maximum activity)
Variants: E126A (inactive)
Crystal structure: in complex with allantoate, sitting drop vapor diffusion method, using 0.1 M sodium citrate (pH 5.6), 20% (w/v) polyethylene glycol 4000, 20%(v/v) isopropanol, 1 mMMnCl2, and 5 mM allantoate
Names used: AAH; allantoate amidohydrolase

Xie, T.; Hu, W.; Shen, J.; Xu, J.; Yang, Z.; Chen, X.; Zhu, P.; Chen, M.; Chen, S.; Zhang, H.; Cheng, J. Allantoate amidohydrolase OsAAH is essential for preharvest sprouting resistance in rice (2024), Rice (N. Y.), 17, 28.
Organisms: Oryza sativa Japonica Group
Protein: AAH (Q655X8)
Natural substrates and products: allantoate + H2O -> (S)-ureidoglycolate + urea
Function: malfunction (disruption of allantoate amidohydrolase increases the levels of ureides (allantoate and allantoin) and activates the tricarboxylic acid cycle, and thus increases energy levels in developing seeds. The disruption of allantoate amidohydrolase significantly increases asparagine, arginine, and lysine levels, decreased tryptophan levels, and decreases levels of indole-3-acetic acid and abscisic acid); physiological function (the enzyme is essential for preharvest sprouting resistance in rice)
Localisation: endoplasmic reticulum
Source tissue: leaf (high expression); root (high expression)
Molecular weight: 52700 Da (calculated)
Names used: allantoate amidohydrolase; OsAAH